Organism: Aspergillus alliaceus CBS 536.65
Core enzymes: TC (SHC/OSC), TC (Pyr4)

Genes, in cluster order
- alliP (BDW43DRAFT_308692; XP_031902716.1; 535 aa, -): cytochrome P450 monooxygenase AlliP
- alliS (BDW43DRAFT_308693; XP_031902717.1; 700 aa, +): squalene cyclase AlliS
- alliB (BDW43DRAFT_298489; XP_031902718.1; 245 aa, +): terpene cyclase AlliB
- alliM (BDW43DRAFT_298490; XP_031902719.1; 485 aa, +): FAD-dependent monooxygenase AlliM
- alliA (BDW43DRAFT_308695; XP_031902720.1; 441 aa, -): acetyltransferase AlliA

References: PMID 38773118, doi:10.26434/chemrxiv-2023-f0z8n

The cluster makes alliaonoceroid D (FunBGCs FBGC00663).